Published model iRS1563: Transport
Organism: Zea mays
78 reactions and 2 genes.
The model file names no subsystems; reactions are grouped by the subsystem or pathway that their identifiers have in BiGG, VMH, KEGG or MetaCyc, so a group may be only a fragment of its pathway.

- H2O [cytoplasm] <=> H2O [mitochondrion]. cmTrasport_C00001, no gene assigned.
- ATP [cytoplasm] <=> ATP [mitochondrion]. cmTrasport_C00002, no gene assigned.
- ADP [cytoplasm] <=> ADP [mitochondrion]. cmTrasport_C00008, no gene assigned.
- Orthophosphate [cytoplasm] <=> Orthophosphate [mitochondrion]. cmTrasport_C00009, no gene assigned.
- CoA [cytoplasm] <=> CoA [mitochondrion]. cmTrasport_C00010, no gene assigned.
- Diphosphate [cytoplasm] <=> Diphosphate [mitochondrion]. cmTrasport_C00013, no gene assigned.
- Pyruvate [cytoplasm] <=> Pyruvate [mitochondrion]. cmTrasport_C00022, no gene assigned.
- 2-Oxoglutarate [cytoplasm] <=> 2-Oxoglutarate [mitochondrion]. cmTrasport_C00026, no gene assigned.
- Acetate [cytoplasm] <=> Acetate [mitochondrion]. cmTrasport_C00033, no gene assigned.
- Succinate [cytoplasm] <=> Succinate [mitochondrion]. cmTrasport_C00042, no gene assigned.
- H+ [cytoplasm] <=> H+ [mitochondrion]. cmTrasport_C00080, no gene assigned.
- Succinyl-CoA [cytoplasm] <=> Succinyl-CoA [mitochondrion]. cmTrasport_C00091, no gene assigned.
- Fumarate [cytoplasm] <=> Fumarate [mitochondrion]. cmTrasport_C00122, no gene assigned.
- (S)-Malate [cytoplasm] <=> (S)-Malate [mitochondrion]. cmTrasport_C00149, no gene assigned.
- Citrate [cytoplasm] <=> Citrate [mitochondrion]. cmTrasport_C00158, no gene assigned.
- Carbonic acid [cytoplasm] <=> Carbonic acid [mitochondrion]. cmTrasport_C01353, no gene assigned.
- Acetyl adenylate [cytoplasm] <=> Acetyl adenylate [mitochondrion]. cmTrasport_C05993, no gene assigned.
- H2O [cytoplasm] <=> H2O [plastid]. cpTrasport_C00001, no gene assigned.
- Oxygen [cytoplasm] <=> Oxygen [plastid]. cpTrasport_C00007, no gene assigned.
- Pyruvate [cytoplasm] <=> Pyruvate [plastid]. cpTrasport_C00022, no gene assigned.
- L-Alanine [cytoplasm] <=> L-Alanine [plastid]. cpTrasport_C00041, no gene assigned.
- Phosphoenolpyruvate [cytoplasm] <=> Phosphoenolpyruvate [plastid]. cpTrasport_C00074, no gene assigned.
- Nitrite [cytoplasm] <=> Nitrite [plastid]. cpTrasport_C00088, no gene assigned.
- D-Ribose 5-phosphate [cytoplasm] <=> D-Ribose 5-phosphate [plastid]. cpTrasport_C00117, no gene assigned.
- Carbamoyl phosphate [cytoplasm] <=> Carbamoyl phosphate [plastid]. cpTrasport_C00169, no gene assigned.
- 3-Phospho-D-glyceroyl phosphate [cytoplasm] <=> 3-Phospho-D-glyceroyl phosphate [plastid]. cpTrasport_C00236, no gene assigned.
- D-Erythrose 4-phosphate [cytoplasm] <=> D-Erythrose 4-phosphate [plastid]. cpTrasport_C00279, no gene assigned.
- 2-Phosphoglycolate [cytoplasm] <=> 2-Phosphoglycolate [plastid]. cpTrasport_C00988, no gene assigned.
- D-Ribulose 1,5-bisphosphate [cytoplasm] <=> D-Ribulose 1,5-bisphosphate [plastid]. cpTrasport_C01182, no gene assigned.
- Carbonic acid [cytoplasm] <=> Carbonic acid [plastid]. cpTrasport_C01353, no gene assigned.
- beta-D-Fructose 1,6-bisphosphate [cytoplasm] <=> beta-D-Fructose 1,6-bisphosphate [plastid]. cpTrasport_C05378, no gene assigned.
- Sulfate [cytoplasm] <=> Sulfate [vacuole]. cvTrasport_C00059, no gene assigned.
- Sucrose [cytoplasm] <=> Sucrose [vacuole]. cvTrasport_C00089, no gene assigned.
- (S)-Malate [cytoplasm] <=> (S)-Malate [vacuole]. cvTrasport_C00149, no gene assigned.
- Citrate [cytoplasm] <=> Citrate [vacuole]. cvTrasport_C00158, no gene assigned.
- Nitrate [cytoplasm] <=> Nitrate [vacuole]. cvTrasport_C00244, no gene assigned.
- H2O [cytoplasm] <=> H2O [peroxisome]. cxTrasport_C00001, no gene assigned.
- ATP [cytoplasm] <=> ATP [peroxisome]. cxTrasport_C00002, no gene assigned.
- CoA [cytoplasm] <=> CoA [peroxisome]. cxTrasport_C00010, no gene assigned.
- Diphosphate [cytoplasm] <=> Diphosphate [peroxisome]. cxTrasport_C00013, no gene assigned.
- FAD [cytoplasm] <=> FAD [peroxisome]. cxTrasport_C00016, no gene assigned.
- AMP [cytoplasm] <=> AMP [peroxisome]. cxTrasport_C00020, no gene assigned.
- H2O2 [cytoplasm] <=> H2O2 [peroxisome]. cxTrasport_C00027, no gene assigned.
- Oxaloacetate [cytoplasm] <=> Oxaloacetate [peroxisome]. cxTrasport_C00036, no gene assigned.
- Succinate [cytoplasm] <=> Succinate [peroxisome]. cxTrasport_C00042, no gene assigned.
- H+ [cytoplasm] <=> H+ [peroxisome]. cxTrasport_C00080, no gene assigned.
- (S)-Malate [cytoplasm] <=> (S)-Malate [peroxisome]. cxTrasport_C00149, no gene assigned.
- Palmitoyl-CoA [cytoplasm] <=> Palmitoyl-CoA [peroxisome]. cxTrasport_C00154, no gene assigned.
- Citrate [cytoplasm] <=> Citrate [peroxisome]. cxTrasport_C00158, no gene assigned.
- Glycolate [cytoplasm] <=> Glycolate [peroxisome]. cxTrasport_C00160, no gene assigned.
- Hexadecanoic acid [cytoplasm] <=> Hexadecanoic acid [peroxisome]. cxTrasport_C00249, no gene assigned.
- Isocitrate [cytoplasm] <=> Isocitrate [peroxisome]. cxTrasport_C00311, no gene assigned.
- Acetoacetyl-CoA [cytoplasm] <=> Acetoacetyl-CoA [peroxisome]. cxTrasport_C00332, no gene assigned.
- cis-Aconitate [cytoplasm] <=> cis-Aconitate [peroxisome]. cxTrasport_C00417, no gene assigned.
- (S)-3-Hydroxybutanoyl-CoA [cytoplasm] <=> (S)-3-Hydroxybutanoyl-CoA [peroxisome]. cxTrasport_C01144, no gene assigned.
- FADH2 [cytoplasm] <=> FADH2 [peroxisome]. cxTrasport_C01352, no gene assigned.
- Tetradecanoyl-CoA [cytoplasm] <=> Tetradecanoyl-CoA [peroxisome]. cxTrasport_C02593, no gene assigned.
- 2-trans-Dodecenoyl-CoA [cytoplasm] <=> 2-trans-Dodecenoyl-CoA [peroxisome]. cxTrasport_C03221, no gene assigned.
- (S)-3-Hydroxyhexadecanoyl-CoA [cytoplasm] <=> (S)-3-Hydroxyhexadecanoyl-CoA [peroxisome]. cxTrasport_C05258, no gene assigned.
- 3-Oxopalmitoyl-CoA [cytoplasm] <=> 3-Oxopalmitoyl-CoA [peroxisome]. cxTrasport_C05259, no gene assigned.
- (S)-3-Hydroxytetradecanoyl-CoA [cytoplasm] <=> (S)-3-Hydroxytetradecanoyl-CoA [peroxisome]. cxTrasport_C05260, no gene assigned.
- (S)-3-Hydroxydodecanoyl-CoA [cytoplasm] <=> (S)-3-Hydroxydodecanoyl-CoA [peroxisome]. cxTrasport_C05262, no gene assigned.
- (S)-Hydroxydecanoyl-CoA [cytoplasm] <=> (S)-Hydroxydecanoyl-CoA [peroxisome]. cxTrasport_C05264, no gene assigned.
- (S)-Hydroxyoctanoyl-CoA [cytoplasm] <=> (S)-Hydroxyoctanoyl-CoA [peroxisome]. cxTrasport_C05266, no gene assigned.
- (S)-Hydroxyhexanoyl-CoA [cytoplasm] <=> (S)-Hydroxyhexanoyl-CoA [peroxisome]. cxTrasport_C05268, no gene assigned.
- trans-Hex-2-enoyl-CoA [cytoplasm] <=> trans-Hex-2-enoyl-CoA [peroxisome]. cxTrasport_C05271, no gene assigned.
- trans-Tetradec-2-enoyl-CoA [cytoplasm] <=> trans-Tetradec-2-enoyl-CoA [peroxisome]. cxTrasport_C05273, no gene assigned.
- trans-Dec-2-enoyl-CoA [cytoplasm] <=> trans-Dec-2-enoyl-CoA [peroxisome]. cxTrasport_C05275, no gene assigned.
- trans-Oct-2-enoyl-CoA [cytoplasm] <=> trans-Oct-2-enoyl-CoA [peroxisome]. cxTrasport_C05276, no gene assigned.
- 2 H2O [cytoplasm] + 2 NADP+ [cytoplasm] + 12 H+ [cytoplasm] + 9 hv_input [cytoplasm] => 2 NADPH [cytoplasm] + Oxygen [cytoplasm] + 14 H+ [plastid] + 9 hv_output [cytoplasm]. Light_rxn_1, encoded by LOC103630229 [GRMZM2G117357] and LOC100285945 [GRMZM2G132903].
- 3 ADP [cytoplasm] + 3 Orthophosphate [cytoplasm] + 14 H+ [plastid] => 3 ATP [cytoplasm] + 14 H+ [cytoplasm]. Light_rxn_2, no gene assigned.
- 3-Phospho-D-glycerate [plastid] => 3-Phospho-D-glycerate [cytoplasm]. cpTrasport_C00197, no gene assigned.
- Oxaloacetate [cytoplasm] => Oxaloacetate [plastid]. cpTrasport_C00036, no gene assigned.
- Butanoyl-CoA [cytoplasm] => Butanoyl-CoA [peroxisome]. cx_Trasport_C00136, no gene assigned.
- Dodecanoyl-CoA [cytoplasm] => Lauroyl-CoA [peroxisome]. cx_Trasport_C01832, no gene assigned.
- Octanoyl-CoA [cytoplasm] => Octanoyl-CoA [peroxisome]. cx_Trasport_C01944, no gene assigned.
- Hexanoyl-CoA [cytoplasm] => Hexanoyl-CoA [peroxisome]. cx_Trasport_C05270, no gene assigned.
- Decanoyl-CoA [cytoplasm] => Decanoyl-CoA [peroxisome]. cx_Trasport_C05274, no gene assigned.

Genes: LOC103630229, LOC100285945